Complex: Cdc28p/Clb4p complex
Organism: Saccharomyces cerevisiae S288C
Source: CYC2008 curated catalogue

Subunits:
- CDC28
- CLB4

Method: Traceable author statement
References: PMID 8319908